N-citryl-spermidine (cpd22967) in ModelSEED biochemistry

formula C13H25N3O6, charge 0, mass 319.0; SMILES [NH3+]CCC[NH2+]CCCCNC(=O)CC(O)(CC(=O)[O-])C(=O)[O-]; InChIKey JJVVKHQEFSESNM-UHFFFAOYSA-N

Synonyms: N8-citryl-spermidine; N(8)-citryl-spermidine

MetaCyc CPD-11479; ChEBI 149586

Formed in:
- ATP + Citrate + Spermidine <=> PPi + AMP + H+ + N-citryl-spermidine (rxn21038)
Consumed in:
- 34-DHB-AsbD-Proteins + N-citryl-spermidine <=> H+ + 3,4-dihydroxybenzoate-spermidine-citrate + Holo-AsbD-Proteins (rxn21035)
- ATP + Spermidine + N-citryl-spermidine <=> PPi + AMP + H+ + N8,N'8-citryl-bis(spermidine) (rxn21039)
- 34-DHB-AsbD-Proteins + N-citryl-spermidine <=> H+ + 3,4-dihydroxybenzoate-spermidine-citrate + Holo-Aryl-Carrier-Proteins (rxn43713)
- N-citryl-spermidine + 3,4-dihydroxybenzoyl-[aryl-carrier protein] <=> H+ + 3,4-dihydroxybenzoate-spermidine-citrate + holo-[aryl-carrier protein] (rxn55587)